SynGO synapse annotation of Fbxo2
Organism: Rattus norvegicus
Type: Gene Ontology causal activity model
Rationale: Fig.1: "Identification of Fbx2 as a NR1-NTD-Binding Partner." - Fbx2 binds the extracellular domain of NR1. Fig.3: "Fbx2 localizes to the somatodendritic region and to synaptic spines. " - "NR1 and Fbx2 partly colocalize in somatodendritic regions (Fig. 3). Furthermore, some punctate Fbx2 staining colocalized with NR1 and/or PSD95 in synaptic spines. Synaptophysin puncta were often juxtaposed to Fbx2 puncta but were rarely overlapping, consistent with a postsynaptic function for Fbx2.". Experimental description: - Over-expressed Fbx2 is of mouse species: "OS7 cells were transfected with pools of clones from a mouse-brain cDNA library " - Species of the neurons is (traced back to PMID:11298789): "he primary cultures of rat hippocampal or corticalneurons were prepared essentially as described (Ono et al., 1998)."

Annotated activities:
1. activity of Fbxo2 [cell-based assay, confocal microscopy, direct assay, immunodetection assay, over expression analysis: PMID 15809437]
   occurs in: extrinsic component of postsynaptic membrane (part of glutamatergic synapse (part of hippocampal formation)) [PMID 15809437]

Gene products: Fbxo2